Pathway: proteasomal Pup-dependent pathway
Organism: Bifidobacterium longum subsp. infantis (strain ATCC 15697 / DSM 20088 / JCM 1222 / NCTC 11817 / S12)

Class: Protein degradation

Member: Pup--protein ligase, gene pafA (Blon_2124), UniProt B7GUN9, EC 6.3.1.19
  ATP + [prokaryotic ubiquitin-like protein]-L-glutamate + [protein]-L-lysine = ADP + phosphate + N(6)-([prokaryotic ubiquitin-like protein]-gamma-L-glutamyl)-[protein]-L-lysine.
  Function: Catalyzes the covalent attachment of the prokaryotic ubiquitin-like protein modifier Pup to the proteasomal substrate proteins, thereby targeting them for proteasomal degradation. This tagging system is termed pupylation. The ligation reaction involves the side-chain carboxylate of the C-terminal glutamate of Pup and the side-chain amino group of a substrate lysine.
  Evidence for the pathway: by sequence model
Member: Prokaryotic ubiquitin-like protein Pup, gene pup (Blon_2125), UniProt B7GUP0
  Function: Protein modifier that is covalently attached to lysine residues of substrate proteins, thereby targeting them for proteasomal degradation. The tagging system is termed pupylation.
  Evidence for the pathway: by sequence model
